Organisms with evidence: Saccharomyces cerevisiae
Source: MetaCyc

Steps:
1. oleoyl-CoA + 2 oxygen + 2 H2O + 2 NAD+ + 2 coenzyme A => (5Z)-tetradecenoyl-CoA + 2 hydrogen peroxide + 2 NADH + 2 acetyl-CoA + 2 H+
   no enzyme is linked to this step in the database
2. (5Z)-tetradecenoyl-CoA + oxygen => (2E,5Z)-tetradecenoyl-CoA + hydrogen peroxide (EC 1.3.3.6)
   enzyme: fatty acyl-CoA oxidase [Saccharomyces cerevisiae], encoded by POX1 (YGL205W); located in peroxisome
3. (2E,5Z)-tetradecenoyl-CoA + oxygen + H2O + coenzyme A => (3Z)-dodec-3-enoyl-CoA + hydrogen peroxide + acetyl-CoA
   no enzyme is linked to this step in the database
4. (3Z)-dodec-3-enoyl-CoA <=> (2E)-dodec-2-enoyl-CoA (EC 5.3.3.8)
   enzyme: Δ3,Δ2-enoyl-CoA isomerase [Saccharomyces cerevisiae], encoded by ECI1 (YLR284C)

Genes (2): POX1, ECI1

Pathway name: oleate β-oxidation (isomerase-dependent, yeast)

Identifier: PWY-7291
Synonyms: oleate β-oxidation (isomerase-dependent, yeast)
Pathway class: Fatty Acid Degradation
Linked pathways: (2E,5Z)-tetradecenoyl-CoA -> oleate beta-oxidation (thioesterase-dependent, yeast); oleoyl-CoA -> oleate biosynthesis II (animals and fungi); (2E)-dodec-2-enoyl-CoA -> fatty acid beta-oxidation VII (yeast peroxisome); (3Z)-dodec-3-enoyl-CoA -> after one cycle of β-oxidation; (5Z)-tetradecenoyl-CoA -> after two cycles of β-oxidation; coenzyme A -> two cycles of β-oxidation
Expected taxonomic range: Fungi
